Candidate Homo sapiens genes, from OCR of the figure and alias matching: TF, GLS, STEAP3, GSS, GPX4, SLC7A11, SLC3A2

Caption: Ferroptosis signaling pathway and target of food-medicine plants active components
Paper: The Therapeutic Effects of Active Components from Food-Medicine Plants on Liver Fibrosis. Caiyun Sun, et al. J Inflamm Res. 2026;19(NA). PMC12998673, F3
Pathway figure: Therapeutic Effects of Active Components from Food-Medicine Plants on Liver Fibrosis
